Left side:
- alpha-D-Glc-(1->3)-[L-alpha-D-Hep-(1->7)]-L-alpha-D-Hep-(1->3)-4-O-PO3(2-)-L-alpha-D-Hep-(1->5)-[alpha-Kdo-(2->4)]-alpha-Kdo-(2->6)-lipid A [glucosyl-(heptosyl)2-4-phosphonatoheptosyl-(KDO)2-lipid A(8−)]: CHEBI:61999; formula C137H241N2O65P3, charge -8; SMILES CCCCCCCCCCCCCC(=O)O[C@H](CCCCCCCCCCC)CC(=O)O[C@@H]1[C@@H](NC(=O)C[C@@H](CCCCCCCCCCC)OC(=O)CCCCCCCCCCC)[C@H](OC[C@H]2O[C@H](OP(=O)([O-])[O-])[C@H](NC(=O)C[C@H](O)CCCCCCCCCCC)[C@@H](OC(=O)C[C@H](O)CCCCCCCCCCC)[C@@H]2O)O[C@H](CO[C@]2(C(=O)[O-])C[C@@H](O[C@]3(C(=O)[O-])C[C@@H](O)[C@@H](O)[C@@H]([C@H](O)CO)O3)[C@@H](O[C@H]3O[C@H]([C@@H](O)CO)[C@@H](OP(=O)([O-])[O-])[C@H](O[C@H]4O[C@H]([C@@H](O)CO[C@H]5O[C@H]([C@@H](O)CO)[C@@H](O)[C@H](O)[C@@H]5O)[C@@H](O)[C@H](O[C@H]5O[C@H](CO)[C@@H](O)[C@H](O)[C@H]5O)[C@@H]4O)[C@@H]3O)[C@@H]([C@H](O)CO)O2)[C@H]1OP(=O)([O-])[O-]
- ATP [ATP(4−)]: CHEBI:30616; formula C10H12N5O13P3, charge -4; SMILES Nc1ncnc2c1ncn2[C@@H]1O[C@H](COP(=O)([O-])OP(=O)([O-])OP(=O)([O-])[O-])[C@@H](O)[C@H]1O
Right side:
- alpha-D-Glc-(1->3)-[L-alpha-D-Hep-(1->7)]-4-O-PO3(2-)-L-alpha-D-Hep-(1->3)-4-O-PO3(2-)-L-alpha-D-Hep-(1->5)-[alpha-Kdo-(2->4)]-alpha-Kdo-(2->6)-lipid A [glucosyl-heptosyl-(phosphonatoheptosyl)2-(KDO)2-lipid A(10−)]: CHEBI:62000; formula C137H240N2O68P4, charge -10; SMILES CCCCCCCCCCCCCC(=O)O[C@H](CCCCCCCCCCC)CC(=O)O[C@@H]1[C@@H](NC(=O)C[C@@H](CCCCCCCCCCC)OC(=O)CCCCCCCCCCC)[C@H](OC[C@H]2O[C@H](OP(=O)([O-])[O-])[C@H](NC(=O)C[C@H](O)CCCCCCCCCCC)[C@@H](OC(=O)C[C@H](O)CCCCCCCCCCC)[C@@H]2O)O[C@H](CO[C@]2(C(=O)[O-])C[C@@H](O[C@]3(C(=O)[O-])C[C@@H](O)[C@@H](O)[C@@H]([C@H](O)CO)O3)[C@@H](O[C@H]3O[C@H]([C@@H](O)CO)[C@@H](OP(=O)([O-])[O-])[C@H](O[C@H]4O[C@H]([C@@H](O)CO[C@H]5O[C@H]([C@@H](O)CO)[C@@H](O)[C@H](O)[C@@H]5O)[C@@H](OP(=O)([O-])[O-])[C@H](O[C@H]5O[C@H](CO)[C@@H](O)[C@H](O)[C@H]5O)[C@@H]4O)[C@@H]3O)[C@@H]([C@H](O)CO)O2)[C@H]1OP(=O)([O-])[O-]
- ADP [ADP(3−)]: CHEBI:456216; formula C10H12N5O10P2, charge -3; SMILES Nc1ncnc2c1ncn2[C@@H]1O[C@H](COP(=O)([O-])OP(=O)([O-])[O-])[C@@H](O)[C@H]1O
- H(+) [hydron]: CHEBI:15378; formula H, charge 1; SMILES [H+]
Reaction SMILES (left to right): [H][C@]1([C@H](O)CO)O[C@@](O[C@@H]2C[C@](OC[C@H]3O[C@@H](OC[C@H]4O[C@H](OP(=O)([O-])[O-])[C@H](NC(=O)C[C@H](O)CCCCCCCCCCC)[C@@H](OC(=O)C[C@H](O)CCCCCCCCCCC)[C@@H]4O)[C@H](NC(=O)C[C@@H](CCCCCCCCCCC)OC(=O)CCCCCCCCCCC)[C@@H](OC(=O)C[C@@H](CCCCCCCCCCC)OC(=O)CCCCCCCCCCCCC)[C@@H]3OP(=O)([O-])[O-])(C(=O)[O-])O[C@]([H])([C@H](O)CO)[C@@H]2O[C@H]2O[C@H]([C@@H](O)CO)[C@@H](OP(=O)([O-])[O-])[C@H](O[C@H]3O[C@H]([C@@H](O)CO[C@H]4O[C@H]([C@@H](O)CO)[C@@H](O)[C@H](O)[C@@H]4O)[C@@H](O)[C@H](O[C@H]4O[C@H](CO)[C@@H](O)[C@H](O)[C@H]4O)[C@@H]3O)[C@@H]2O)(C(=O)[O-])C[C@@H](O)[C@H]1O.NC1=NC=NC2=C1N=CN2[C@@H]1O[C@H](COP(=O)([O-])OP(=O)([O-])OP(=O)([O-])[O-])[C@@H](O)[C@H]1O>>[H][C@]1([C@H](O)CO)O[C@@](O[C@@H]2C[C@](OC[C@H]3O[C@@H](OC[C@H]4O[C@H](OP(=O)([O-])[O-])[C@H](NC(=O)C[C@H](O)CCCCCCCCCCC)[C@@H](OC(=O)C[C@H](O)CCCCCCCCCCC)[C@@H]4O)[C@H](NC(=O)C[C@@H](CCCCCCCCCCC)OC(=O)CCCCCCCCCCC)[C@@H](OC(=O)C[C@@H](CCCCCCCCCCC)OC(=O)CCCCCCCCCCCCC)[C@@H]3OP(=O)([O-])[O-])(C(=O)[O-])O[C@]([H])([C@H](O)CO)[C@@H]2O[C@H]2O[C@H]([C@@H](O)CO)[C@@H](OP(=O)([O-])[O-])[C@H](O[C@H]3O[C@H]([C@@H](O)CO[C@H]4O[C@H]([C@@H](O)CO)[C@@H](O)[C@H](O)[C@@H]4O)[C@@H](OP(=O)([O-])[O-])[C@H](O[C@H]4O[C@H](CO)[C@@H](O)[C@H](O)[C@H]4O)[C@@H]3O)[C@@H]2O)(C(=O)[O-])C[C@@H](O)[C@H]1O.NC1=NC=NC2=C1N=CN2[C@@H]1O[C@H](COP(=O)([O-])OP(=O)([O-])[O-])[C@@H](O)[C@H]1O.[H+]
Status: approved, chemically balanced.

Enzymes curated in Swiss-Prot (3 proteins, 3 organisms):
- Escherichia coli: waaY, Lipopolysaccharide core heptose(II) kinase WaaY (Q9ZIS7; experimental; PMID:9756860)
- Escherichia coli (strain K12): waaY, Lipopolysaccharide core heptose(II) kinase WaaY (P27240; by similarity)
- Salmonella typhimurium (strain LT2 / SGSC1412 / ATCC 700720): waaY, Lipopolysaccharide core heptose(II) kinase WaaY (P26472; by similarity)

These participants make up RHEA:29931: alpha-D-Glc-(1->3)-[L-alpha-D-Hep-(1->7)]-L-alpha-D-Hep-(1->3)-4-O-PO3(2-)-L-alpha-D-Hep-(1->5)-[alpha-Kdo-(2->4)]-alpha-Kdo-(2->6)-lipid A + ATP = alpha-D-Glc-(1->3)-[L-alpha-D-Hep-(1->7)]-4-O-PO3(2-)-L-alpha-D-Hep-(1->3)-4-O-PO3(2-)-L-alpha-D-Hep-(1->5)-[alpha-Kdo-(2->4)]-alpha-Kdo-(2->6)-lipid A + ADP + H(+)
Cross-references: EcoCyc RXN0-5123; MetaCyc RXN0-5123
